ARF6 (Homo sapiens): relations recorded in NCI Pathway Interaction Database
The pairs below are inferred automatically from reactions and complexes. Any citations are for those, not for the pair itself.

ARF6 has its state changed by AGTR1 [PMID 9417041, 10480924, 11226253, 11532961, 12447393, 12920129 and 6 more]; TSHR [PMID 9417041, 10480924, 11226253, 11532961, 12447393, 12920129 and 6 more].